Kinetic measurements of one enzymatic reaction
Homo sapiens: ATP-dependent NAD(P)H-hydrate dehydratase (EC 4.2.1.93), NAXD (Q8IW45). Source: NAD(P)HX dehydratase (NAXD) deficiency: a novel neurodegenerative disorder exacerbated by febrile illnesses (PMID 30576410).
  forward direction; cofactor Mg2+; rate law Michaelis-Menten; recombinant; 37 °C; Km((6S)-6-beta-Hydroxy-1,4,5,6-tetrahydronicotinamide-adenine dinucleotide) 8.62e-06 ± 1.5e-06 M, concentration(Mg2+) 0.002 M, concentration((6S)-6-beta-Hydroxy-1,4,5,6-tetrahydronicotinamide-adenine dinucleotide) 0 to 5e-05 M, concentration(ATP) 0.001 M, Vmax 1.462e-05 ± 2.067e-06 mol s^-1 g^-1
  forward direction; cofactor Mg2+
Mus musculus: ATP-dependent NAD(P)H-hydrate dehydratase (EC 4.2.1.93), Naxd (Q9CZ42). Source: Extremely conserved ATP- or ADP-dependent enzymatic system for nicotinamide nucleotide repair (PMID 21994945).
  forward direction
  values for mutant Carkd (lacking mitochondrail propeptide), N-terminal His-tag, pH 8.0, 30.0 °C: Km(ATP) 1.8e-06 M, Km((6S)-6-beta-Hydroxy-1,4,5,6-tetrahydronicotinamide-adenine dinucleotide) 2.8e-06 M, kcat/Km(ATP) 8.7e+04 M^-1 s^-1, kcat/Km((6S)-6-beta-Hydroxy-1,4,5,6-tetrahydronicotinamide-adenine dinucleotide) 9.3e+04 M^-1 s^-1

Reaction: ATP + (6S)-6-beta-Hydroxy-1,4,5,6-tetrahydronicotinamide-adenine dinucleotide <-> Phosphate + H+ + NADH + ADP (SABIO-RK)